Pathway figure: Regulated necrotic cell death: The passive aggressive side of Bax and Bak
Paper: Regulated necrotic cell death: The passive aggressive side of Bax and Bak. Jason Karch, et al. Circ Res. ;116(11):1800-1809. PMC4443748, Figure 4
Candidate Homo sapiens genes, from OCR of the figure and alias matching: PARP1, PARP11, PARP3, TNKS2, PARP2, PARP8, PARP4, PARP16, PARP6, TNKS, PARP10, PARP15, PARP12, TIPARP, PARP14, PARP9

Caption: Upon an extensive amount of DNA damage PARP becomes over activated as a repair response, but in the process NAD+ levels can plummet. For a glycolytic-dependent cell this type of NAD+ depletion stress leads to a complete inhibition of ATP production and eventual necrotic cell death.
